MIR30C1 (Homo sapiens): relations recorded in Comparative Toxicogenomics Database

MIR30C1 is affected by Licochalcone B [PMID 33647349]; Resveratrol [PMID 20637737]; all-trans-retinoic acid [PMID 18941112]; cadmium dichloride [PMID 30998937]; paraquat [PMID 25314302]; sodium arsenite [PMID 28972549].